Cell Structure Biosynthesis (MetaCyc pathway class)

ModelSEED biochemistry holds 366 reactions in this class.

Narrower classes: Cell Wall Biosynthesis; Kdo Transfer to Lipid IVA; Lipopolysaccharide Biosynthesis; O-Antigen Biosynthesis; Peptidoglycan Biosynthesis; Peptidoglycan Cross-Bridge Biosynthesis; Sugar Phosphate Biosynthesis; Teichoic Acid Biosynthesis; UDP-N-Acetylmuramoyl-Pentapeptide Biosynthesis; Vancomycin Resistance

Pathways whose reactions all fall in this class (70):
- β-D-galactosaminyl-(1→3)-N-acetyl-α-D-galactosamine biosynthesis (4 reactions)
- (Kdo)2-lipid A biosynthesis I (2 reactions)
- 1,3-β-D-glucan biosynthesis (2 reactions)
- 2-acetamido-4-amino-2,4,6-trideoxy-α-D-galactosyl-diphospho-ditrans,octacis-undecaprenol biosynthesis (4 reactions)
- cellulose biosynthesis (2 reactions)
- chlorogenic acid biosynthesis I (10 reactions)
- chlorogenic acid biosynthesis II (7 reactions)
- CMP-3-deoxy-D-manno-octulosonate biosynthesis (7 reactions)
- cuticular wax biosynthesis (9 reactions)
- cutin biosynthesis (21 reactions)
- cytidine-5'-diphosphate-glycerol biosynthesis (10 reactions)
- D-sorbitol biosynthesis I (3 reactions)
- dTDP-L-rhamnose biosynthesis (2 reactions)
- dTDP-N-acetylthomosamine biosynthesis (4 reactions)
- enterobacterial common antigen biosynthesis (11 reactions)
- Epidermal Structures (30 reactions)
- Escherichia coli serotype O86 O-antigen biosynthesis (7 reactions)
- Escherichia coli serotype O9a O-antigen biosynthesis (10 reactions)
- esterified suberin biosynthesis (1 reactions)
- geranyl diphosphate biosynthesis (1 reactions)
- homogalacturonan biosynthesis (3 reactions)
- Kdo transfer to lipid IVA I (2 reactions)
- Kdo transfer to lipid IVA II (2 reactions)
- Kdo transfer to lipid IVA III (Chlamydia) (5 reactions)
- Kdo8N transfer to lipid IVA (2 reactions)
- lipid IVA biosynthesis (6 reactions)
- mono-trans, poly-cis decaprenyl phosphate biosynthesis (5 reactions)
- mycolyl-arabinogalactan-peptidoglycan complex biosynthesis (27 reactions)
- O-antigen building blocks biosynthesis (E. coli) (13 reactions)
- peptidoglycan biosynthesis I (meso-diaminopimelate containing) (13 reactions)
- peptidoglycan biosynthesis II (staphylococci) (21 reactions)
- peptidoglycan biosynthesis III (mycobacteria) (17 reactions)
- peptidoglycan biosynthesis IV (Enterococcus faecium) (20 reactions)
- peptidoglycan biosynthesis V (β-lactam resistance) (21 reactions)
- peptidoglycan cross-bridge biosynthesis I (S. aureus) (3 reactions)
- peptidoglycan cross-bridge biosynthesis II (E. faecium) (2 reactions)
- peptidoglycan cross-bridge biosynthesis III (Enterococcus faecalis) (2 reactions)
- peptidoglycan cross-bridge biosynthesis IV (Weissella viridescens) (2 reactions)
- peptidoglycan maturation (meso-diaminopimelate containing) (12 reactions)
- phenylpropanoid biosynthesis (19 reactions)
- phenylpropanoid biosynthesis, initial reactions (3 reactions)
- Plant Cell Structures (91 reactions)
- poly(3-O-β-D-glucopyranosyl-N-acetylgalactosamine 1-phosphate) wall teichoic acid biosynthesis (12 reactions)
- poly(glycerol phosphate) wall teichoic acid biosynthesis (17 reactions)
- poly(ribitol phosphate) wall teichoic acid biosynthesis I (B. subtilis) (18 reactions)
- poly(ribitol phosphate) wall teichoic acid biosynthesis II (S. aureus) (22 reactions)
- polymyxin resistance (9 reactions)
- Primary Cell Wall (6 reactions)
- PRPP biosynthesis (1 reactions)
- Secondary Cell Wall (25 reactions)
- sporopollenin precursors biosynthesis (20 reactions)
- suberin monomers biosynthesis (24 reactions)
- superpathway of (Kdo)2-lipid A biosynthesis (19 reactions)
- superpathway of mycolyl-arabinogalactan-peptidoglycan complex biosynthesis (44 reactions)
- teichuronic acid biosynthesis (B. subtilis 168) (11 reactions)
- type I lipoteichoic acid biosynthesis (S. aureus) (25 reactions)
- type IV lipoteichoic acid biosynthesis (S. pneumoniae) (23 reactions)
- UDP-α-D-galactofuranose biosynthesis (5 reactions)
- UDP-α-D-galactose biosynthesis (3 reactions)
- UDP-α-D-glucuronate biosynthesis (from UDP-glucose) (2 reactions)
- UDP-N-acetyl-α-D-mannosaminouronate biosynthesis (2 reactions)
- UDP-N-acetyl-D-galactosamine biosynthesis I (2 reactions)
- UDP-N-acetyl-D-glucosamine biosynthesis I (9 reactions)
- UDP-N-acetylmuramoyl-pentapeptide biosynthesis I (meso-diaminopimelate containing) (10 reactions)
- UDP-N-acetylmuramoyl-pentapeptide biosynthesis II (lysine-containing) (11 reactions)
- UDP-N-acetylmuramoyl-pentapeptide biosynthesis III (meso-diaminopimelate containing) (9 reactions)
- vancomycin resistance I (3 reactions)
- vancomycin resistance II (3 reactions)
- xylan biosynthesis (4 reactions)
- xylogalacturonan biosynthesis (1 reactions)